Curated chemical-gene interactions, Comparative Toxicogenomics Database
Organism: organism not stated

Interactions in context:
- the compound binds to and results in increased activity of OPRM1 protein (PMID 15893155)

Compound: Hydrocodone (MeSH D006853)
